RHEA:46684: 3-oxochol-4-en-24-oyl-CoA + A = (22E)-3-oxochola-4,22-dien-24-oyl-CoA + AH2

Left side:
- 3-oxochol-4-en-24-oyl-CoA [3-oxochol-4-en-24-oyl-CoA(4−)]: CHEBI:86412; formula C45H66N7O18P3S, charge -4; SMILES C[C@H](CCC(=O)SCCNC(=O)CCNC(=O)[C@H](O)C(C)(C)COP(=O)([O-])OP(=O)([O-])OC[C@H]1O[C@@H](n2cnc3c(N)ncnc32)[C@H](O)[C@@H]1OP(=O)([O-])[O-])[C@H]1CC[C@H]2[C@@H]3CCC4=CC(=O)CC[C@]4(C)[C@H]3CC[C@]12C
- A [hydrogen acceptor]: CHEBI:13193; formula R, charge 0; SMILES *
Right side:
- (22E)-3-oxochola-4,22-dien-24-oyl-CoA [(22E)-3-oxochola-4,22-dien-24-oyl-CoA(4−)]: CHEBI:136759; formula C45H64N7O18P3S, charge -4; SMILES C[C@H](/C=C/C(=O)SCCNC(=O)CCNC(=O)[C@H](O)C(C)(C)COP(=O)([O-])OP(=O)([O-])OC[C@H]1O[C@@H](n2cnc3c(N)ncnc32)[C@H](O)[C@@H]1OP(=O)([O-])[O-])[C@H]1CC[C@H]2[C@@H]3CCC4=CC(=O)CC[C@]4(C)[C@H]3CC[C@]12C
- AH2 [hydrogen donor]: CHEBI:17499; formula H2R, charge 0; SMILES [H]*[H]
Reaction SMILES (left to right): [H][C@@]12CCC3=CC(=O)CC[C@]3(C)[C@@]1([H])CC[C@@]1(C)[C@@]2([H])CC[C@]1([H])[C@]([H])(C)CCC(=O)SCCNC(=O)CCNC(=O)[C@H](O)C(C)(C)COP(=O)([O-])OP(=O)([O-])OC[C@H]1O[C@@H](N2C=NC3=C2N=CN=C3N)[C@H](O)[C@@H]1OP(=O)([O-])[O-].*>>[H][C@@]12CCC3=CC(=O)CC[C@]3(C)[C@@]1([H])CC[C@@]1(C)[C@@]2([H])CC[C@]1([H])[C@]([H])(C)/C=C/C(=O)SCCNC(=O)CCNC(=O)[C@H](O)C(C)(C)COP(=O)([O-])OP(=O)([O-])OC[C@H]1O[C@@H](N2C=NC3=C2N=CN=C3N)[C@H](O)[C@@H]1OP(=O)([O-])[O-].[H]*[H]
Status: approved, chemically balanced.
Cross-references: MetaCyc RXN-12707

Enzymes curated in Swiss-Prot (1 proteins, 1 organisms):
- Mycobacterium tuberculosis (strain ATCC 25618 / H37Rv): fadE34, Acyl-CoA dehydrogenase FadE34 (P96855; physiological direction left-to-right; experimental; PMID:26161441)

Literature: PMID:26161441, PMID:23836861, PMID:25645564
